RBL1 (retinoblastoma-like 1 (p107))
Signalling relations curated in SPIKE. Organism: Homo sapiens.

Member of: p107*/E2F4/DP2* (complex); RBL1/2 (family); RB Family (family)
Upstream: PP2A inhibits (-) RBL1 by dephosphorylation [Jayadeva 2010, PMID 20663872]
Upstream: E2F3 activates (+) RBL1 by transcription regulation. Generated from Curie catalysis cre1084 and reaction () [Calzone 2008, PMID 18319725]
Upstream: E2F1 activates (+) RBL1 by transcription regulation. Generated from Curie catalysis cre981 and reaction () [Calzone 2008, PMID 18319725]
Upstream: E2F4 inhibits (-) RBL1 by transcription regulation. Generated from Curie catalysis cre1159 and reaction () [Calzone 2008, PMID 18319725]
Downstream: RBL1 activates (+) E2F4 by physical interaction [Dimova 2005, PMID 15838517]
Downstream: RBL1 inhibits (-) CycA-Cdk2 by transcription regulation, acting on CCNA2. Generated from Curie catalysis cre314 and reaction () [Calzone 2008, PMID 18319725]
Downstream: RBL1 inhibits (-) CycE-Cdk2 by transcription regulation, acting on CCNE1. Generated from Curie catalysis cre313 and reaction () [Calzone 2008, PMID 18319725]
Interacts with: NTHL1 (Y2H) [PMID 17145710, 17353931]; CDK2 (IP) [PMID 16189514]; CD320 (Y2H) [PMID 17145710, 17353931]; DNPEP (Y2H) [PMID 17145710, 17353931]; RBBP7 (IP) [PMID 17255935]; BRF1 (IP) [PMID 16713569]; TAF1 (IP) [PMID 16713569]; TRIP6 (Y2H) [PMID 17145710, 17353931]; DLC1 (IP) [PMID 17353931]; PHB1 (IP) [PMID 16189514]; MYBL2 (IP) [PMID 16189514]; DGKZ (Y2H) [PMID 17145710]; ANGPTL4 (IP) [PMID 17353931]; ID2 [PMID 11034201]; YWHAZ (Y2H) [PMID 17145710]; RBBP8 (IP) [PMID 10449734, 16189514]; NEK6 (Y2H) [PMID 17145710]; MCM7 (IP) [PMID 16189514]; IGKV1-32 (IP) [PMID 17353931]; SMAD4 (IP) [PMID 16189514]; SMAD3 (IP) [PMID 12150994, 16189514]; DHX30 (IP) [PMID 17255935]; RBBP9 (IP) [PMID 16189514]; GPR153 (IP) [PMID 17353931]; DYNLL1 (Y2H) [PMID 17145710]
Interacts with: ACTR3B (Y2H) [PMID 17145710]; PPP2R3A (IP) [PMID 16713569]; HDAC1 (IP) [PMID 16189514]; MRFAP1 (Y2H) [PMID 17145710]; BEGAIN (Y2H) [PMID 16189514]; NR2E3 (IP) [PMID 17255935]; CD2BP2 (Y2H) [PMID 17145710]